Organism: Mus musculus
Source: iPTMnet
Note: the organism is that of the substrates

Substrates (phosphorylation sites) (1):
- E2f1 (E2F transcription factor 1): S29 (SIGNOR); PMID 11459832

Enzyme: Atr
